Regulated entity: TRMT11-TRM112 methyltransferase complex
Type: complex
Organism: Homo sapiens
Identifier: SIGNOR-C657
Members: TRMT11, TRMT112

Curated causal relations that act on it:
1. TRMT11 (tRNA (guanine(10)-N(2))-methyltransferase TRMT11) is a component of TRMT11-TRM112 methyltransferase complex (complex).
  Evidence (PMID 34948388; Homo sapiens): Methylation is an essential epigenetic modification mainly catalysed by S-Adenosyl methionine-dependent methyltransferases (MTases). Several MTases require a cofactor for their metabolic stability and enzymatic activity. TRMT112 is a small evolutionary conserved protein that acts as a co-factor and activator for different MTases involved in rRNA, tRNA and protein methylation. Using a SILAC screen, we pulled down seven methyltransferases-N6AMT1, WBSCR22, METTL5, ALKBH8, THUMPD2, THUMPD3 and TRMT11-as interaction partners of TRMT112. We showed that TRMT112 stabilises all seven MTases in cells.
2. TRMT112 (Multifunctional methyltransferase subunit TRM112-like protein) is a component of TRMT11-TRM112 methyltransferase complex (complex).
  Evidence (PMID 34948388; Homo sapiens): Methylation is an essential epigenetic modification mainly catalysed by S-Adenosyl methionine-dependent methyltransferases (MTases). Several MTases require a cofactor for their metabolic stability and enzymatic activity. TRMT112 is a small evolutionary conserved protein that acts as a co-factor and activator for different MTases involved in rRNA, tRNA and protein methylation. Using a SILAC screen, we pulled down seven methyltransferases-N6AMT1, WBSCR22, METTL5, ALKBH8, THUMPD2, THUMPD3 and TRMT11-as interaction partners of TRMT112. We showed that TRMT112 stabilises all seven MTases in cells.